Complex: P2Y purinoceptor 2
Organism: Homo sapiens
Source: CORUM
Cell line: K562 cells; HEK293 cells
Purification: fluorescent resonance energy transfer
Reference: PMID 15763429
The experiments indicate that the P2Y2R forms homo-oligomeric assemblies and that the formation of P2Y2R oligomers does not depend on the presence of UTP as an agonist (PMID: 15763429).
Synonyms: P2RY2 homooligomer
Functions: G protein-coupled receptor signaling pathway; G protein-coupled purinergic nucleotide receptor signaling pathway; purinergic nucleotide receptor signaling pathway
Drugs: Diquafosol tetrasodium (“diquafosol”) is a uridine nucleotide analog that is an agonist of the P2Y2 receptor (PMID: 24511227).

Subunits (1):
- P2RY2 (purinergic receptor P2Y2): P2Y purinoceptor 2
